# NAD-dependent protein deacylase sirtuin-5, mitochondrial (gene SIRT5, UniProt Q9NXA8, HMDBP08883, locus 6p23); also called SIR2-like protein 5, Regulatory protein SIR2 homolog 5

Organism: Homo sapiens
EC: 2.3.1.-
Location: Mitochondrion matrix; Mitochondrion intermembrane space (Potential)
General function: Involved in zinc ion binding
Specific function: NAD-dependent lysine demalonylase and desuccinylase that specifically removes malonyl and succinyl groups on target proteins. Activates CPS1 and contributes to the regulation of blood ammonia levels during prolonged fasting: acts by mediating desuccinylation of CPS1, thereby increasing CPS1 activity in response to elevated NAD levels during fasting. Has weak NAD-dependent protein deacetylase activity; however this activity may not be physiologically relevant in vivo. Can deacetylate cytochrome c (CYCS) and a number of other proteins in vitro.
Domains: SIR2 (PF02146)

## Reactions
NAD+a malonylprotein = Niacinamide + O-malonyl-ADP-ribose + a protein (experimental data)
NAD+a succinylprotein = Niacinamide + O-succinyl-ADP-ribose + a protein (experimental data)

## Associated metabolites
NAD; Niacinamide (PMID 17139284, 17016423, 10592235); Suramin (PMID 17355872)

## Gene Ontology
Biological process: chromatin silencing; protein ADP-ribosylation; protein deacetylation
Cellular component: mitochondrial matrix; mitochondrial intermembrane space
Function: catalytic activity; hydrolase activity; nucleotide binding; ion binding; hydrolase activity, acting on carbon-nitrogen (but not peptide) bonds; hydrolase activity, acting on carbon-nitrogen (but not peptide) bonds, in linear amides; nad binding; binding; transition metal ion binding; zinc ion binding; nad or nadh binding; metal ion binding; cation binding
Molecular function: NAD+ binding; NAD+ ADP-ribosyltransferase activity; protein-malonyllysine demalonylase activity; protein-succinyllysine desuccinylase activity; metal ion binding; zinc ion binding
Process: metabolic process; cellular process; biological regulation; regulation of biological process; regulation of metabolic process; regulation of macromolecule metabolic process; regulation of gene expression; regulation of transcription; macromolecule metabolic process; macromolecule modification; protein modification process; post-translational protein modification; protein amino acid deacetylation; gene silencing; chromatin silencing

## References
PMID 14574404, PMID 14702039, PMID 15489334, PMID 17974005, PMID 16079181, PMID 10381378, PMID 18680753, PMID 17355872